MNXR152133: rbs_263

Reaction: NADH + 1,3-biphosphoglycerate = D-glyceraldehyde 3-phosphate + NAD(+) + phosphate
Not balanced or not checked.
Compounds:
- NADH (MNXM10; chebi:57945), C21H27N7O14P2, charge -2, SMILES NC(=O)C1=CN([C@@H]2O[C@H](COP(=O)([O-])OP(=O)([O-])OC[C@H]3O[C@@H](N4C=NC5=C4N=CN=C5N)[C@H](O)[C@@H]3O)[C@@H](O)[C@H]2O)C=CC1
- 1,3-biphosphoglycerate (MNXM733153; seedM:cpd16119)
- D-glyceraldehyde 3-phosphate (MNXM1372045; chebi:59776), C3H5O6P, charge -2, SMILES O=C[C@H](O)COP(=O)([O-])[O-]
- NAD(+) (MNXM8; chebi:57540), C21H26N7O14P2, charge -1, SMILES NC(=O)C1=CC=C[N+]([C@@H]2O[C@H](COP(=O)([O-])OP(=O)([O-])OC[C@H]3O[C@@H](N4C=NC5=C4N=CN=C5N)[C@H](O)[C@@H]3O)[C@@H](O)[C@H]2O)=C1
- phosphate (MNXM9; chebi:43474), HO4P, charge -2, SMILES [H]OP(=O)([O-])[O-]

The same reaction in each source database:
- ModelSEED rxn11090 (rbs_263): NAD + Phosphate + Glyceraldehyde3-phosphate = NADH + H+ + 1,3-biphosphoglycerate
